SEED subsystem: Alkanesulfonate assimilation

Overview:
The Escherichia coli tauABCD and ssuEADCB gene clusters are required for the utilization of taurine and alkanesulfonates as sulfur sources and are expressed only under conditions of sulfate or cysteine starvation. tauD and ssuD encode an alpha-ketoglutarate-dependent taurine dioxygenase and a reduced flavin mononucleotide-dependent alkanesulfonate monooxygenase, respectively. These enzymes are responsible for the desulfonation of taurine and alkanesulfonates. The amino acid sequences of SsuABC and TauABC exhibit similarity to those of components of the ATP-binding cassette transporter superfamily, suggesting that two uptake systems for alkanesulfonates are present in E. coli.The range of substrates transported by these two uptake systems was largely reflected in the substrate specificities of the TauD and SsuD desulfonation systems. However, certain known substrates of TauD were transported exclusively by the SsuABC system. Mutants in which only formation of hybrid transporters was possible were unable to grow with sulfonates, indicating that the individual components of the two transport systems were not functionally exchangeable. The TauABCD and SsuEADCB systems involved in alkanesulfonate uptake and desulfonation thus are complementary to each other at the levels of both transport and desulfonation.